Pathway figure: Anticoagulant and cytoprotective actions of the protein C pathway
Paper: Mechanisms of anticoagulant and cytoprotective actions of the protein C pathway. E.A.M. Bouwens, et al. J Thromb Haemost. ;11(0 1):242-253. PMC3713536, F2
Possible Homo sapiens genes, matched automatically to the figure's text: 100187907, APC, RHOA, RAC1

Caption: Because thrombin cleaves PAR1 at Arg41 and APC cleaves PAR1 at Arg46, the tethered-ligand sequences generated by these proteases differ and accordingly result in activation of different signalling pathways, which has been labelled “biased agonism.” The agonist bias is thus directly related to the cleavage sites of the tethered-ligand and the new N-terminal sequence as represented by the TRAP peptide that exists after cleavage at Arg41 or the TR47 peptide that exists after cleavage at Arg46 []. The conformer subsets of PAR1 that are stabilised by different agonist can be different and have distinctly different properties because one conformer subset can prefer binding of G proteins, whereas another conformer subset can prefer signalling mediated by β-arrestin-2. TRAP and thrombin promote signalling via different G proteins while the dynamic conformational ensembles of PAR1 stabilised by APC’s action, and presumably TR47, preferentially promote signalling mediated by β-arrestin-2. This figure was originally published in Blood []. L.O. Mosnier, R.K. Sinha, L. Burnier, E.A. Bouwens, J.H. Griffin. Biased agonism of protease-activated receptor 1 by activated protein C caused by noncanonical cleavage at Arg46. Blood 2012;120:5237-46. © the American Society of Hematology.
